hypothetical protein (PA3362); also called amiS

Organism: Pseudomonas aeruginosa PAO1
Location: Cytoplasmic Membrane
General function: transport